Identification and Functional Characterization of a Putative Alternative Oxidase (Aox) in Sporisorium reilianum f. sp. zeae
Identification and Functional Characterization of a Putative Alternative Oxidase (Aox) in Sporisorium reilianum f. sp. zeae. Hector Mendoza, et al. J Fungi (Basel). 2022 Feb;8(2):148. PMC8877474, F7

Aox-mediated respiration. Black arrows indicate movement of electrons. The canonical cytochrome c pathway includes the classical protein complexes, depicted in green, with protons pumped into the intermembrane space by complexes I, III and IV. This pathway is coupled to ATP synthesis by contributing to the proton gradient in the intermembrane space that will drive ATP synthesis via ATP synthase (complex V, in yellow). Inhibition of complex III by drugs like anti-mycin A (AMA) halts movement of electrons via the classical route. Aox (in orange) functions as complex IV, reducing oxygen into water, thus providing an additional route to finalize electron flow. However, Aox does not function as a proton pump, effectively diminishing the proton gradient and, consequently, reducing ATP synthesis. Aox may be targeted for inhibition by chemicals like salicylhydroxamic acid (SHAM).
